MNXR179195: Dipeptide transport via ABC system (gly-glu) (periplasm)

Reaction: H(+) [side 1] + ADP [side 1] + gly-L-gly [side 1] + phosphate [side 1] = ATP [side 1] + gly-L-gly [side 2] + H2O [side 1]
Mass and charge balanced. Transport between compartments.

The same reaction in each source database:
- ModelSEED rxn30272 (Dipeptide transport via ABC system (gly-glu) (periplasm); DIPEPGEabctpp; Dipeptide transport via ABC system (gly-glu)): H2O [inside] + ATP [inside] + gly-L-gly [outside] = ADP [inside] + Phosphate [inside] + H+ [inside] + gly-L-gly [inside]
